Organism: Enterobacteriales
Source: RegPrecise 3
Regulator type: Transcription factor
Regulation mode: repressor (activator)
Genomes: Photorhabdus luminescens subsp. laumondii TTO1 (4 genes); Klebsiella pneumoniae subsp. pneumoniae MGH 78578 (4 genes); Serratia proteamaculans 568 (4 genes); Escherichia coli str. K-12 substr. MG1655 (5 genes)
Most common sites: GATAACTTTTAATTATA, TATAATTAAAAGTTATC, GATAGCTTTTGTTTATC, GATAAGCAACGGTTATC, GATAACCGTTGCTTATC, GATAAACAAAAGCTATC

Regulated gene orthologs, most conserved first:
- abgA (aminobenzoyl-glutamate utilization protein A): 4 of 4 genomes (plu3726, KPN_01534, Spro_4200, b1338)
- abgB (aminobenzoyl-glutamate utilization protein B): 4 of 4 genomes (plu3725, KPN_01533, Spro_4201, b1337)
- abgT (aminobenzoyl-glutamate transport protein): 4 of 4 genomes (plu3724, KPN_01532, Spro_4202, b1336)
- abgR (transcriptional regulator AbgR): 4 of 4 genomes (plu3727, KPN_01535, Spro_4199, b1339)
- ogt (O-6-alkylguanine-DNA:cysteine-protein methyltransferase): 1 of 4 genomes (b1335)

Regulog: AbgR - Enterobacteriales
Biological process: p-aminobenzoyl-glutamate utilization
Effector: p-aminobenzoyl-glutamate
Regulator family: LysR
